PIN3 (SGD:S000006358)
Organism: Saccharomyces cerevisiae S288C
Type: Gene Ontology causal activity model

Annotated activities:
- PIN3 has no recorded molecular function [GO_REF:0000015]
- PIN3 acts in negative regulation of Arp2/3 complex-mediated actin nucleation [PMID 23577202]
Other statements:
- PIN3 (located in actin cortical patch) [PMID 23577202]
- PIN3 (located in cytoplasm) [PMID 14562095]
- PIN3 (located in nucleus) [PMID 14562095]